Pathway figure: Buf triggered ROS-mediated ER stress to elicit ICD by PERK/eIF2A/ATF-4/CHOP signaling pathway, and reduced PD-L1 expression of HCC
Paper: PMC12859641
